cell surface ligand
Organism: Homo sapiens
Source: OmniPath, functional category of intercellular communication

Members (586):
- , ABCA1, ACE, ADAM10, ADAM11, ADAM12, ADAM15, ADAM17, ADAM2, ADAM23, ADAM28, ADAM29, ADAM7, ADAM9, ADCY1, ADGRB1, ADGRE5, ADORA3, ADRA2A, ADRA2B, AFDN, AGRN, AGTR1, AGTR2, ALCAM, AMN, ANOS1, ANPEP, ANXA1, ANXA2, APLP2, APOA1, APOA2, APOB, APOE, APP, AREG, ARF1, B2M, BAG6, BCR, BOC, BSG, BST2, BTC, BTLA, BTN1A1, BTN2A1, BTN2A2, BTN2A3P
- BTN3A1, BTN3A2, BTN3A3, BTNL10P, BTNL2, BTNL3, BTNL8, BTNL9, C1QL1, C1QL2, C1QL3, C1QL4, CADM1, CADM3, CADM4, CATSPER1, CATSPER2, CATSPER3, CATSPER4, CATSPERD, CD14, CD160, CD177, CD1B, CD1D, CD2, CD200, CD200R1, CD209, CD22, CD226, CD24, CD244, CD248, CD27, CD274, CD276, CD28, CD320, CD34, CD38, CD40LG, CD44, CD46, CD47, CD48, CD52, CD55, CD58, CD6
- CD69, CD70, CD72, CD80, CD81, CD84, CD86, CD8A, CD9, CD96, CD99, CDH1, CDH11, CDH13, CDH15, CDH2, CDH3, CDH4, CDH5, CDH6, CDH7, CDON, CEACAM1, CEACAM5, CEACAM6, CEACAM8, CFC1, CHL1, CHRM1, CHRM3, CLDN1, CLDN11, CLDN2, CLDN3, CLEC1B, CLEC2A, CLEC2B, CLEC2D, CLEC2L, CLEC4G, CLEC4M, CLSTN1, CLSTN2, CLSTN3, CNTN1, CNTN2, CNTN4, CNTN6, CNTNAP1, COL13A1
- COL3A1, COL4A1, COL4A2, COL4A3, COL4A4, COL4A5, COL4A6, CRIPTO, CRTAM, CSF1, CSPG4, CTLA4, CX3CL1, CXADR, CXCL16, DAGLA, DAGLB, DCBLD2, DCHS1, DHH, DIO3, DLK1, DLK2, DLL1, DLL3, DLL4, DNAJB11, DPEP1, DRD2, DSC1, DSC2, DSC3, DSCAM, DSG1, DSG2, EDA, EFNA1, EFNA2, EFNA3, EFNA4, EFNA5, EFNB1, EFNB2, EFNB3, EGF, ENTPD1, EPCAM, EPGN, EPHA1, EPHA2
- EPHA4, EPHA7, EPHA8, EPHB1, EPHB2, EPHB3, EPHB4, ERBB2, ERBB3, ERBB4, EREG, ERMAP, ESAM, EZR, F11R, FASLG, FAT4, FCER2, FLRT1, FLRT2, FLRT3, FLT3LG, FPR1, FPR2, FZD8, GAD2, GAS1, GAST, GDF5, GGT1, GJA1, GJA3, GJA4, GJA5, GJB1, GJC1, GJC2, GJC3, GLG1, GNAI2, GP1BA, GP1BB, GPC3, GRM1, GRM5, HAS2, HAVCR1, HBEGF, HCST, HEBP1
- HFE, HHIP, HHLA2, HLA-A, HLA-B, HLA-C, HLA-DMA, HLA-DMB, HLA-DOA, HLA-DOB, HLA-DPA1, HLA-DPB1, HLA-DQA1, HLA-DQA2, HLA-DQB1, HLA-DRA, HLA-DRB1, HLA-DRB3, HLA-DRB4, HLA-DRB5, HLA-E, HLA-F, HLA-G, HMMR, HRAS, HTR2C, ICAM1, ICAM2, ICAM3, ICAM4, ICAM5, ICOS, ICOSLG, IGSF11, IHH, IL1RAPL1, ITGAV, ITGB2, IZUMO1, IZUMO2, IZUMO3, JAG1, JAG2, JAM2, JAM3, JAML, JMJD6, KDR, KIR3DS1, KITLG
- KL, KLB, KLRB1, KLRD1, KLRF1, L1CAM, LAG3, LAIR1, LAMA2, LCK, LILRB4, LIN7C, LINGO1, LPAR1, LPAR2, LPAR3, LRFN3, LRFN4, LRFN5, LRPAP1, LRRC4, LRRC4B, LRRC4C, LRRTM1, LRRTM2, LRRTM3, LRRTM4, LTA, LTB, LTBR, LY9, MADCAM1, MAG, MCAM, MELTF, MICA, MICB, MMP2, MOG, MPZ, MPZL1, MRC1, MTNR1A, NCAM1, NCAM2, NCR3LG1, NECTIN1, NECTIN2, NECTIN3, NECTIN4
- NEGR1, NEO1, NFASC, NLGN1, NLGN2, NLGN3, NLGN4X, NLGN4Y, NOTCH1, NOTCH2, NOTCH3, NOTCH4, NRCAM, NRG1, NRG2, NRG3, NRG4, NRP2, NRXN1, NRXN2, NRXN3, NSMF, NT5E, NTN1, NTN4, NTNG2, NTRK3, OCLN, OMG, OPRD1, P4HB, PCDHA1, PCDHA10, PCDHA11, PCDHA12, PCDHA13, PCDHA2, PCDHA3, PCDHA4, PCDHA5, PCDHA6, PCDHA7, PCDHA8, PCDHA9, PCDHAC1, PCDHAC2, PCDHB1, PCDHB10, PCDHB11, PCDHB12
- PCDHB13, PCDHB14, PCDHB15, PCDHB16, PCDHB2, PCDHB3, PCDHB4, PCDHB5, PCDHB6, PCDHB7, PCDHB8, PCDHB9, PCDHGA1, PCDHGA10, PCDHGA11, PCDHGA12, PCDHGA2, PCDHGA3, PCDHGA4, PCDHGA5, PCDHGA6, PCDHGA7, PCDHGA8, PCDHGA9, PCDHGB1, PCDHGB2, PCDHGB3, PCDHGB4, PCDHGB5, PCDHGB6, PCDHGB7, PCDHGC3, PCDHGC4, PCDHGC5, PDCD1LG2, PDGFC, PDPN, PECAM1, PLA2G2A, PLXNA1, PLXNA2, PLXNA4, PLXNB1, PLXNB2, PLXNC1, PLXND1, PODXL, PODXL2, PRND, PRNP
- PSEN1, PTDSS1, PTGS2, PTPRC, PTPRF, PTPRK, PTPRM, PTPRS, PTPRZ1, PVR, RAET1E, RAET1G, RAET1L, RET, RGMA, RGMB, RHAG, ROBO1, ROBO2, RPH3A, RTN4, RTN4R, SCARB1, SDC1, SDC2, SDC4, SECTM1, SELE, SELL, SELP, SELPLG, SEMA4A, SEMA4B, SEMA4C, SEMA4D, SEMA4F, SEMA4G, SEMA5A, SEMA5B, SEMA6A, SEMA6B, SEMA6C, SEMA6D, SEMA7A, SERTAD1, SFTPD, SHANK1, SHH, SIGIRR, SIGLEC1
- SIGLEC10, SIGLEC15, SIRPA, SIRPG, SLAMF1, SLAMF6, SLAMF7, SLC10A4, SLC16A1, SLC17A6, SLC17A7, SLC17A8, SLC1A1, SLC1A2, SLC1A3, SLC1A6, SLC1A7, SLC29A1, SLC29A2, SLC29A3, SLC29A4, SLC5A7, SLC6A1, SLC6A11, SLC6A12, SLC6A13, SLC6A2, SLC6A3, SLC6A4, SLC6A5, SLC6A6, SLC6A8, SLC6A9, SLITRK1, SLITRK2, SLITRK3, SLITRK4, SLITRK5, SLITRK6, SPN, SSTR2, ST6GAL1, TAX1BP3, TENM1, TENM2, TENM3, TENM4, TGFA, TGFB3, TGM2
- THBS1, THY1, TIGIT, TIMD4, TLR9, TNF, TNFRSF10A, TNFRSF10B, TNFRSF11B, TNFRSF14, TNFRSF18, TNFRSF8, TNFRSF9, TNFSF10, TNFSF11, TNFSF12, TNFSF13, TNFSF13B, TNFSF14, TNFSF15, TNFSF18, TNFSF4, TNFSF8, TNFSF9, TRAF2, TREM2, TSHR, TULP1, TYROBP, ULBP1, ULBP2, ULBP3, UNC5A, VCAM1, VSIR, VTCN1